Pathway figure: Proposed mechanism for Vinorelbine’s radio sensitizing effect
Paper: Vinorelbine Augments Radiotherapy in Hepatocellular Carcinoma. Kheng Wei Yeoh, et al. Cancers (Basel). 2020 Apr;12(4):872. PMC7226273, F5
Possible Homo sapiens genes, matched automatically to the figure's text: ATR, ATM, CDC25C
Possible Mus musculus genes, matched automatically to the figure's text: Atr, Atm, Cdc25c

Caption: Proposed mechanism for Vinorelbine’s radio sensitizing effect. Radiotherapy induces DNA damage that activates the p-ATM/p-ATR/p-Chk2/γH2AX pathway, which in turn activates the cell cycle control protein, leading to G2/M cell cycle arrest and DNA repair. Under normal circumstances where DNA is repaired, cells continue to proliferate. However, failure to repair damaged DNA leads to cell death. Radiotherapy also induces vascular remodeling by increasing vascular density, which may facilitate the delivery of Vinorelbine. Vinorelbine alone inhibited microtubule polymerization, leading to mitotic arrest and cell death. Furthermore, Vinorelbine inhibited the p-ATM/p-ATR/p-Chk2 pathway, thus reducing cellular DNA repair, which results in increased cell death. Increased levels of DNA damage, the inability to repair DNA, inhibition of FGFR expression, and prolonged mitotic arrest due to inhibition of Cdc25C, Aurora B, survivin, and p-Cdc2 by the combination of RT/Vinorelbine led to more cell death, indicated by elevated levels of cleaved caspase 3.
